EC 2.1.1.79: cyclopropane-fatty-acyl-phospholipid synthase

Reaction catalysed:
- a 1-acyl-2-(9Z)-enoyl-sn-glycero-3-phospholipid + S-adenosyl-L-methionine = a 1-acyl-2-(9-cyclopronane)-acyl-sn-glycero-3-phospholipid + S-adenosyl-L-homocysteine + H(+)
Other names: CFA synthase; cyclopropane fatty acid synthase; cyclopropane synthetase; unsaturated-phospholipid methyltransferase
Comments:
- Adds a methylene group across the 9,10 position of a Delta(9)-olefinic acyl chain in phosphatidylethanolamine or, more slowly, phosphatidylglycerol or phosphatidylinositol forming a cyclopropane derivative (cf. EC 2.1.1.16).
Class: Transferases (EC 2.-.-.-) > Transferring one-carbon groups (EC 2.1.-.-) > Methyltransferases (EC 2.1.1.-)
Rhea reactions: a 1-acyl-2-(9Z)-enoyl-sn-glycero-3-phospholipid + S-adenosyl-L-methionine = a 1-acyl-2-(9-cyclopronane)-acyl-sn-glycero-3-phospholipid + S-adenosyl-L-homocysteine + H(+) (RHEA:11988)
Pathways recorded on its proteins:
- Lipid metabolism; mycolic acid biosynthesis (12)
- Lipid metabolism; fatty acid biosynthesis (2)

Swiss-Prot proteins (15 in 8 organisms):
- Citrobacter freundii: cfa (P45509)
- Escherichia coli (strain K12): cfa (P0A9H7)
- Escherichia coli O6:H1 (strain CFT073 / ATCC 700928 / UPEC): cfa (P0A9H8)
- Mycobacterium bovis (strain ATCC BAA-935 / AF2122/97): cmaA2 (P0A5P1), cmaC (Q7U1J9)
- Mycobacterium leprae (strain TN): cmaA2 (Q49807)
- Mycobacterium tuberculosis (strain ATCC 25177 / H37Ra): cmaA1 (A5U866), mmaA2 (A5U029)
- Mycobacterium tuberculosis (strain ATCC 25618 / H37Rv): cmaA1 (P9WPB7), cmaA2 (P9WPB5), pcaA (P9WPB3), mmaA2 (Q79FX6)
- Mycobacterium tuberculosis (strain CDC 1551 / Oshkosh): cmaA1 (P9WPB6), cmaA2 (P9WPB4), pcaA (P9WPB2)
